Demethylmenaquinones (cpd26938) in ModelSEED biochemistry

formula C15H13O2R, charge 0; SMILES *CC(=C)C=Cc1cc(O)c2ccccc2c1O

MetaCyc Demethylmenaquinones

Consumed in:
- S-Adenosyl-L-methionine + Demethylmenaquinones <=> S-Adenosyl-homocysteine + H+ + Menaquinones (rxn21179, EC 2.1.1.163)
- 2 S-Adenosyl-L-methionine + Demethylmenaquinones + Reduced-flavodoxins <=> S-Adenosyl-homocysteine + L-Methionine + 5'-Deoxyadenosine + Oxidized-flavodoxins + 8-Methyldemethylmenaquinones (rxn45192)